Pathway: dUMP biosynthesis
Organism: Chlorobium luteolum (strain DSM 273 / BCRC 81028 / 2530) (Pelodictyon luteolum)

Class: Pyrimidine metabolism

Sub-pathway: dUMP from dCTP (dUTP route)
Step 2 of 2: Deoxyuridine 5'-triphosphate nucleotidohydrolase, gene dut (Plut_1418), UniProt Q3B304, EC 3.6.1.23
  dUTP + H2O = dUMP + diphosphate + H(+) [RHEA:10248]
  Cofactors: Mg(2+)
  Function: This enzyme is involved in nucleotide metabolism: it produces dUMP, the immediate precursor of thymidine nucleotides and it decreases the intracellular concentration of dUTP so that uracil cannot be incorporated into DNA.
  Evidence for the pathway: by sequence model
